MNXR167855: reaction in the MetaNetX namespace

Reaction: 1-hexadecanoylglycerone 3-phosphate (MNXM1061) + dodecan-1-ol (MNXM11431) = hexadecanoate (MNXM108) + 1-O-dodecylglycerone 3-phosphate (MNXM146832) + H(+) (MNXM1)
Mass and charge balanced.
Compounds:
- 1-hexadecanoylglycerone 3-phosphate (MNXM1061; chebi:58303), C19H35O7P, charge -2, SMILES CCCCCCCCCCCCCCCC(=O)OCC(=O)COP(=O)([O-])[O-]
- dodecan-1-ol (MNXM11431; chebi:28878), C12H26O, charge 0, SMILES CCCCCCCCCCCCO
- hexadecanoate (MNXM108; chebi:7896), C16H31O2, charge -1, SMILES CCCCCCCCCCCCCCCC(=O)[O-]
- 1-O-dodecylglycerone 3-phosphate (MNXM146832; chebi:77466), C15H29O6P, charge -2, SMILES CCCCCCCCCCCCOCC(=O)COP(=O)([O-])[O-]
- H(+) (MNXM1; mnx:PROTON), H, charge 1, SMILES [H+]

The same reaction in each source database:
- Rhea 40683: dodecan-1-ol + 1-hexadecanoylglycerone 3-phosphate = 1-O-dodecylglycerone 3-phosphate + hexadecanoate + H(+)
